7,9,12-Decaketide intermediate 5 (cpd19599) in ModelSEED biochemistry

formula C21H25O10RS, charge 0; SMILES *SC(=O)CC(=O)CC(=O)CC1(O)CC(O)CC(=O)C1C(=O)CC(=O)CC(=O)CC(=O)CC

KEGG C18334

Formed in:
- NADPH + 2 H+ + 7,9,12-Decaketide intermediate 4 <=> NADP + 7,9,12-Decaketide intermediate 5 (rxn16124, EC 1.1.1.-)
Consumed in:
- 7,9,12-Decaketide intermediate 5 <=> 2 H2O + 7,9,12-Decaketide intermediate 6 (rxn16127, EC 4.2.1.-)